# ALAD deficiency in heme biosynthesis
KEGG network element N00608, Homo sapiens
Type: Variant

Definition
Gly -- ALAS1/2 >> ALAD*

Steps
1. Gly (Glycine) is processed by ALAS1/2 (ALAS1, ALAS2).
2. The mutant ALAD* fails to act on the product of ALAS1/2.

Variants
210v1 (ALAD*)  ALAD deficiency

Metabolites
Glycine (C00037)

Genes
ALAS1; 5'-aminolevulinate synthase 1 (GeneID 211)
ALAS2; 5'-aminolevulinate synthase 2 (GeneID 212)
ALAD; aminolevulinate dehydratase (GeneID 210)

Network maps
Heme biosynthesis (nt06011)

Pathways
Porphyrin and chlorophyll metabolism (hsa00860)

Diseases
Porphyria (H01763)
Hepatic porphyria (H00202)

References
Plewinska M et al. delta-Aminolevulinate dehydratase deficient porphyria: identification of the molecular lesions in a severely affected homozygote. Am J Hum Genet 49:167-74 (1991) PMID:2063868
